RO60 (TROVE domain family, member 2)
Signalling relations curated in SPIKE. Organism: Homo sapiens.

- Upstream: ATM regulates (effect not stated) RO60 by phosphorylation [Matsuoka 2007, PMID 17525332]
- Interacts with: CIAO1 (Y2H) [PMID 17145710, 17353931]; PUF60 (IP) [PMID 17353931]